MNXR176635: RXN-13247.c

Reaction: 3-KETOACYL-COA (MNXM484281) + H2O (WATER) = CPD-12642 (MNXM507013) + CoA (MNXM727276)
Not balanced or not checked.
EC numbers: 3.1.2.-

The same reaction in each source database:
- ModelSEED rxn23505 (RXN-13247.c): H2O + 3-KETOACYL-COA = CoA + H+ + CPD-12642
